Regulation of skeletal muscle fiber development enabled by lmx1ba and lmx1bb Drer
Organism: Danio rerio
Type: Gene Ontology causal activity model
Gene products: lmx1ba, lmx1bb

Activities:
1. activity of lmx1bb [PMID 40829147]
   is causally upstream of or within regulation of glomerulus development [PMID 40829147]

2. activity of lmx1ba [PMID 40829147]
   is causally upstream of or within regulation of cartilage development [PMID 40829147]

3. activity of lmx1bb [PMID 40829147]
   is causally upstream of or within regulation of skeletal muscle fiber development [PMID 40829147]

4. activity of lmx1ba [PMID 40829147]
   is causally upstream of or within regulation of skeletal muscle fiber development [PMID 40829147]

5. activity of lmx1bb [PMID 40829147]
   is causally upstream of or within notochord morphogenesis [PMID 40829147]

6. activity of lmx1ba [PMID 40829147]
   is causally upstream of or within notochord morphogenesis [PMID 40829147]